Organism: Escherichia coli K-12
EC: 6.1.1.22

## Reactions catalysed
L-Asparagine + Adenosine triphosphate + Hydrogen Ion + tRNA(Asn) => Pyrophosphate + Adenosine monophosphate + L-Asparaginyl-tRNA(Asn)

## Function
Involved in nucleotide binding. ATP + L-asparagine + tRNA(Asn) = AMP + diphosphate + L-asparaginyl-tRNA(Asn).

Enzyme or complex: asparaginyl-tRNA synthetase (Asparaginyl-tRNA synthetase, asnS, UniProt P0A8M0)